CDPglycerol (cpd00402) in ModelSEED biochemistry

formula C12H19N3O13P2, charge -2, mass 475.0; SMILES Nc1ccn([C@@H]2O[C@H](COP(=O)([O-])OP(=O)([O-])OC[C@H](O)CO)[C@@H](O)[C@H]2O)c(=O)n1; InChIKey HHPOUCCVONEPRK-JBSYKWBFSA-L

Synonyms: 5'-O-[({[(2R)-2,3-dihydroxypropoxy]phosphinato}oxy)phosphinato]cytidine; CDP-glycerol; CDP-glycerol dianion; cytidine 5'-[3-(2,3-dihydroxypropyl) diphosphate]

KEGG C00513; MetaCyc CPD-606; ChEBI 58311; BiGG cdpglyc

Formed in:
- CTP + H+ + Glycerol-3-phosphate <=> PPi + CDPglycerol (rxn00621, EC 2.7.7.39)
- CMP => CDPglycerol (rxn06566, EC 2.7.8.12)
Consumed in:
- H2O + CDPglycerol => CMP + 2 H+ + Glycerol-3-phosphate (rxn00620, EC 3.6.1.16)
- 2400 CDPglycerol + d12dg_BS <=> 2400 CMP + 2400 H+ + lipo4-24_BS (rxn05257)
- 2400 UDP-glucose + 2400 CDPglycerol + d12dg_BS <=> 2400 UDP + 2400 CMP + 4800 H+ + lipo1-24_BS (rxn05258)
- 2400 UDP-N-acetylglucosamine + 2400 CDPglycerol + d12dg_BS <=> 2400 UDP + 2400 CMP + 4800 H+ + lipo2-24_BS (rxn05259)
- UDP-N-acetylglucosamine + 45 CDPglycerol + UDP-N-acetyl-D-mannosamine <=> UDP + 45 CMP + 46 H+ + UMP + gtca1-45_BS (rxn05260)
- H2O + 45 UDP-glucose + UDP-N-acetylglucosamine + 45 CDPglycerol + UDP-N-acetyl-D-mannosamine <=> 46 UDP + 45 CMP + 92 H+ + UMP + gtca3-45_BS (rxn05261)
- 45 H2O + 45 ATP + UDP-N-acetylglucosamine + 45 D-Alanine + 45 CDPglycerol + UDP-N-acetyl-D-mannosamine <=> 45 PPi + UDP + 45 AMP + 45 CMP + 91 H+ + UMP + gtca2-45_BS (rxn05262)
- 2400 H2O + 2400 ATP + 2400 D-Alanine + 2400 CDPglycerol + d12dg_BS <=> 2400 PPi + 2400 AMP + 2400 CMP + 4800 H+ + lipo3-24_BS (rxn05264)
- 45 CDPglycerol + N-Acetyl-beta-D-mannosaminyl-1,4-N-acetyl-D- glucosaminyldiphosphoundecaprenol <=> 45 CMP + 45 H+ + Prenol-45n teichoic acid (rxn10192, EC 2.7.8.12)
- 24 CDPglycerol + Diglucosyl-1,2 dipalmitoylglycerol <=> 24 CMP + 24 H+ + Palmitoyllipoteichoic acid (n=24), linked, unsubstituted (rxn10289, EC 2.7.8.12)
- 24 CDPglycerol + Diglucosyl-1,2 dimyristoylglycerol <=> 24 CMP + 24 H+ + Myristoyllipoteichoic acid (n=24), linked, unsubstituted (rxn10290, EC 2.7.8.12)
- 24 CDPglycerol + Diglucosyl-1,2 distearoylglycerol <=> 24 CMP + 24 H+ + Stearoyllipoteichoic acid (n=24), linked, unsubstituted (rxn10291, EC 2.7.8.12)
- 24 CDPglycerol + Diglucosyl-1,2 diisoheptadecanoylglycerol <=> 24 CMP + 24 H+ + Isoheptadecanoyllipoteichoic acid (n=24), linked, unsubstituted (rxn10292, EC 2.7.8.12)
- 24 CDPglycerol + Diglucosyl-1,2 dianteisoheptadecanoylglycerol <=> 24 CMP + 24 H+ + Anteisoheptadecanoyllipoteichoic acid (n=24), linked, unsubstituted (rxn10293, EC 2.7.8.12)
- 24 CDPglycerol + Diglucosyl-1,2 diisotetradecanoylglycerol <=> 24 CMP + 24 H+ + Isotetradecanoyllipoteichoic acid (n=24), linked, unsubstituted (rxn10294, EC 2.7.8.12)
- 24 CDPglycerol + Diglucosyl-1,2 diisopentadecanoylglycerol <=> 24 CMP + 24 H+ + Isopentadecanoyllipoteichoic acid (n=24), linked, unsubstituted (rxn10295, EC 2.7.8.12)
- 24 CDPglycerol + Diglucosyl-1,2 dianteisopentadecanoylglycerol <=> 24 CMP + 24 H+ + Anteisopentadecanoyllipoteichoic acid (n=24), linked, unsubstituted (rxn10296, EC 2.7.8.12)
- 24 CDPglycerol + Diglucosyl-1,2 diisohexadecanoylglycerol <=> 24 CMP + 24 H+ + Isohexadecanoyllipoteichoic acid (n=24), linked, unsubstituted (rxn10297, EC 2.7.8.12)
- N-Acetyl-D-glucosamine + 25 CDPglycerol + UDP-N-acetyl-D-mannosamine <=> UDP + 25 CMP + 26 H+ + glycerol teichoic acid (n=25), unlinked, (rxn10888)
- 25 ATP + 25 D-Alanine + N-Acetyl-D-glucosamine + 25 CDPglycerol + UDP-N-acetyl-D-mannosamine <=> 25 PPi + UDP + 25 AMP + 25 CMP + 26 H+ + glycerol teichoic acid (n=25), unlinked, unsubstituted (rxn10889)
- 25 UDP-glucose + N-Acetyl-D-glucosamine + 25 CDPglycerol + UDP-N-acetyl-D-mannosamine <=> 26 UDP + 25 CMP + 51 H+ + glycerol teichoic acid (n=25), unlinked, D-ala substituted (rxn10890)
- CDPglycerol + N-Acetyl-beta-D-mannosaminyl-1,4-N-acetyl-D- glucosaminyldiphosphoundecaprenol <=> CMP + H+ + prenyl-P-P-GlcNAc-ManNAc-P-Gro (rxn27283, EC 2.7.8.-, 2.7.8.44)
- 2 H2O + CDPglycerol => Phosphate + 2 H+ + Glycerol-3-phosphate + Cytidine (rxn42212)
- CDPglycerol + prenyl-P-P-GlcNAc-ManNAc-P-Gro <=> CMP + Teichoic-P-Gro (rxn45281, EC 2.7.8.12)
- CDPglycerol + prenyl-P-P-GlcNAc-ManNAc-P-Gro <=> CMP + H+ + 4-O-[(2R)-glycerophospho]2-N-acetyl-beta-D-mannosaminyl-(1->4)-N-acetyl-alpha-D-glucosaminyl-diphospho-ditrans,octacis-undecaprenol (rxn47269, EC 2.7.8.45)
- CDPglycerol + 4-O-[(2R)-glycerylphospho]-N-acetyl-beta-D-mannosaminyl-(1->4)-N-acetyl-alpha-D-glucosaminyl di-trans,octa-cis-undecaprenyl diphosphate <=> CMP + H+ + 4-O-{[(2R)-1-glycerylphospho](n)-(2R)-1-glycerylphospho}-N-acetyl-beta-D-mannosaminyl-(1->4)-N-acetyl-alpha-D-glucosaminyl undecaprenyl diphosphate (rxn48842)
- CDPglycerol + N-Acetyl-beta-D-mannosaminyl-1,4-N-acetyl-D- glucosaminyldiphosphoundecaprenol <=> CMP + H+ + 4-O-[(2R)-glycerylphospho]-N-acetyl-beta-D-mannosaminyl-(1->4)-N-acetyl-alpha-D-glucosaminyl di-trans,octa-cis-undecaprenyl diphosphate (rxn50241)
- CDPglycerol + 4-O-[(2R)-glycerylphospho]-N-acetyl-beta-D-mannosaminyl-(1->4)-N-acetyl-alpha-D-glucosaminyl di-trans,octa-cis-undecaprenyl diphosphate <=> CMP + H+ + 4-O-[di(2R)-glycerylphospho]-N-acetyl-beta-D-mannosaminyl-(1->4)-N-acetyl-alpha-D-glucosaminyl di-trans,octa-cis-undecaprenyl diphosphate (rxn53034)
- CDPglycerol + P. gingivalis Kdo2-lipid A (penta-acylated, bis-phosphorylated) <=> CMP + H+ + P. gingivalis phosphoglycerol-lipid A (penta-acylated) (rxn58709)